Reaction: O-[S-(3-hydroxy-5-benzoyl)pantetheine-4'-phosphoryl]serine residue + diphosphate + AMP = a holo acp domain within a [polyketide synthase] + ATP + 3-amino-5-hydroxybenzoate
Mass and charge balanced.
Compounds:
- O-[S-(3-hydroxy-5-benzoyl)pantetheine-4'-phosphoryl]serine residue (MNXM10688; chebi:144967), C21H30N4O10PS*2, charge -1, SMILES [*]N[C@@H](COP(=O)([O-])OCC(C)(C)[C@@H](O)C(=O)NCCC(=O)NCCSC(=O)C1=CC(O)=CC(N)=C1)C([*])=O
- diphosphate (MNXM11; chebi:33019), HO7P2, charge -3, SMILES [H]OP(=O)([O-])OP(=O)([O-])[O-]
- AMP (MNXM728294; chebi:456215), C10H12N5O7P, charge -2, SMILES NC1=NC=NC2=C1N=CN2[C@@H]1O[C@H](COP(=O)([O-])[O-])[C@@H](O)[C@H]1O
- a holo acp domain within a [polyketide synthase] (MNXM3339; metacycM:Polyketide-ACP-Proteins), C14H25N3O8PS*2, charge -1, SMILES [*]N[C@@H](COP(=O)([O-])OCC(C)(C)[C@@H](O)C(=O)NCCC(=O)NCCS)C([*])=O
- ATP (MNXM3; chebi:30616), C10H12N5O13P3, charge -4, SMILES NC1=NC=NC2=C1N=CN2[C@@H]1O[C@H](COP(=O)([O-])OP(=O)([O-])OP(=O)([O-])[O-])[C@@H](O)[C@H]1O
- 3-amino-5-hydroxybenzoate (MNXM6786; chebi:71959), C7H6NO3, charge -1, SMILES NC1=CC(O)=CC(C(=O)[O-])=C1

The same reaction in each source database:
- ModelSEED: ATP + AHBA + Polyketide-ACP-Proteins = PPi + AMP + H+ + Amino-Hydroxybenzoyl-Acps

Names: RXN-9593.c

Source identifiers: ModelSEED rxn25686
MetaNetX MNXR177507
